Regulation of PTPIP51 interactions in breast cancer
The Importance of the Right Framework: Mitogen-Activated Protein Kinase Pathway and the Scaffolding Protein PTPIP51. Eric Dietel, et al. Int J Mol Sci. 2018 Oct;19(10):3282. PMC6213971, F2

Regulation of PTPIP51 interactions in breast cancer. The inhibition of EGFR in Her2 amplified breast cancer cells induces the same effects as observed in the HaCat cell line upon EGFR inhibition regarding the formation of the Raf-1/14-3-3β/PTPIP51 complex. The sensitivity of Her2 amplified breast cancer cells towards EGFR-targeted TKIs correlates with the regulation of the interaction of PTPIP51 with c-Src. The selective inhibition of Her2 induces a formation of a PTPIP51/Her2/c-Src complex, which depicts a potential resistance mechanism against anti-Her2 therapies (black arrows indicate a phosphorylation/activation, arrows with vertical bar as arrow head indicate an inhibition of interaction/activation) (A); regulation of PTPIP51 interactions in Glioblastoma multiforme. The left side of the figures depicts the regulation of PTPIP51 interactome under EGFR inhibition. Contrary to the expectations, the inhibition of the EGFR induces a disruption of the Raf-1/14-3-3β/PTPIP51 complex. The right side of the figure shows that the upregulated 14-3-3 protein levels in gliomas of high malignancy potentially inhibit the translocation of PTPIP51 to the mitochondrion and thus its apoptosis-inducing effects (black arrows indicate a phosphorylation/activation, arrows with vertical bar as arrow head indicate an inhibition of interaction/activation, dotted black arrows indicate a dissolution of the Raf-1/14-3-3β/PTPIP51 complex via EGFR inhibition) (B).

Possible Homo sapiens genes, matched automatically to the figure's text: ERBB2, EGFR, EGF, SRC, RMDN3, RAF1, TTN, YWHAQ, PTPN1
